pyruvate decarboxylase (EC 4.1.1.1): catalytic mechanism

pyruvate decarboxylase isoenzyme 1 (PDC1) is the major isoform of pyruvate decarboxylase and is implicated in the nonoxidative conversion of pyruvate to acetaldehyde and carbon dioxide during alcoholic fermentation. PDC1 is a thiamine diphosphate-dependent enzyme. It also requires Mg2+ for activity, however the magnesium is involved in anchoring the cofactor rather than directly involved in catalysis.
Reference protein: Pyruvate decarboxylase isozyme 1, PDC1 (P06169) of Saccharomyces cerevisiae (strain ATCC 204508 / S288c) (Baker's yeast)
Reaction: pyruvate (CHEBI:15361) + hydron (CHEBI:15378) => carbon dioxide (CHEBI:16526) + acetaldehyde (CHEBI:15343)

Catalytic residues:
- Asp444 (Asp444 in PDB 1pvd chain A, CATH 3.40.50.970): metal ligand
- Asn471 (Asn471 in PDB 1pvd chain A, CATH 3.40.50.970): metal ligand
- Gly473 (Gly473 in PDB 1pvd chain A, CATH 3.40.50.970), main-C: metal ligand
- Glu477 (Glu477 in PDB 1pvd chain A, CATH 3.40.50.970): electrostatic stabiliser, polar interaction
- Asp28 (Asp28 in PDB 1pvd chain B, CATH 3.40.50.970): hydrogen bond acceptor, hydrogen bond donor, proton acceptor, proton donor, proton relay
- Glu51 (Glu51 in PDB 1pvd chain B, CATH 3.40.50.970): hydrogen bond acceptor, hydrogen bond donor, proton acceptor, proton donor
- His114 (His114 in PDB 1pvd chain B, CATH 3.40.50.970): activator, electrostatic stabiliser, hydrogen bond donor, polar interaction
- His115 (His115 in PDB 1pvd chain B, CATH 3.40.50.970): electrostatic stabiliser, hydrogen bond acceptor, hydrogen bond donor, polar interaction, proton acceptor, proton donor
- Gly413 (Gly413 in PDB 1pvd chain A, CATH 3.40.50.970), main-C: activator, electrostatic stabiliser, hydrogen bond acceptor

Mechanism proposal 1 (rating 3 of 3): Glu51B activates the thiamine diphosphate cofactor by abstracting a proton from the NH group of the 6-membered ring. This results in double bond rearrangement and the abstraction of a proton from the N=CH-S moiety. The carbanion of thiamine diphosphate then attacks the carbonyl carbon of pyruvate in a nucleophilic addition that results in the cofactor undergoing another double bond rearrangement and abstracting the proton back from Glu51B. Carbon dioxide eliminates from the covalently attached pyruvate intermediate. Thiamine diphosphate acts as an electron sink. Thiamine diphosphate initiates a double bond rearrangement, which results in the intermediate deprotonating Asp28B, which in turn deprotonates His115B. Glu51B deprotonates thiamine diphosphate, which initiates a double bond rearrangement, that deprotonates the hydroxide of the intermediate, and results in a reformation of the carbanionic activated cofactor and the acetaldehyde product. Finally, His115B deprotonates water. The carbanion of the thiamine diphosphate cofactor deprotonates the adjacent amine, which initiates double bond rearrangement that results in the deprotonation of Glu51B.
Step 1. Glu51B deprotonates the thiamine diphosphate cofactor, which initiates double bond rearrangement that results in the deprotonation of the N=CH-S group, activating the cofactor.
Step 2. The carbanion of thiamine diphosphate attacks the carbonyl carbon of pyruvate in a nucleophilic addition that results in the cofactor undergoing double bond rearrangement that results in the deprotonation of Glu51B.
Step 3. Carbon dioxide eliminates from the covalently attached pyruvate intermediate. Thiamine diphosphate acts as an electron sink.
Step 4. Thiamine diphosphate initiates a double bond rearrangement, which results in the intermediate deprotonating Asp28B, which in turn deprotonates His115B.
Step 5. Glu51B deprotonates thiamine diphosphate, which initiates a double bond rearrangement, that deprotonates the hydroxide of the intermediate, and results in a reformation of the carbanionic activated cofactor and the acetaldehyde product.
Step 6. His115B deprotonates water. The carbanion of the thiamine diphosphate cofactor deprotonates the adjacent amine, which initiates double bond rearrangement that results in the deprotonation of Glu51B.
Chemical components: bimolecular nucleophilic addition, native state of cofactor regenerated, intermediate terminated, inferred reaction step, overall product formed, native state of enzyme regenerated, proton relay, assisted tautomerisation (not keto-enol), unimolecular elimination by the conjugate base, aldol addition, intermediate collapse, cofactor used, decarboxylation, overall reactant used, intermediate formation, proton transfer, intramolecular elimination
References: Theoretical Study toward Understanding the Catalytic Mechanism of Pyruvate Decarboxylase (PMID:16853401); Catalytic Acid−Base Groups in Yeast Pyruvate Decarboxylase. 1. Site-Directed Mutagenesis and Steady-State Kinetic Studies on the Enzyme with the D28A, H114F, H115F, and E477Q Substitutions† (PMID:11412090); Activation of thiamine diphosphate in pyruvate decarboxylase fromZymomonas mobilis (PMID:9891980); doi:doi:10.1111/febs.12459; doi:10.1007/s00214-012-1280-1; Crystal structure of the thiamin diphosphate-dependent enzyme pyruvate decarboxylase from the yeast Saccharomyces cerevisiae at 2.3 A resolution. (PMID:8604141)
